# Growth hormone
KEGG compound C18181
Also called: Somatotropin; GH

Properties:
* Sequence: Phe Pro Thr Ile Pro Leu Ser Arg Leu Phe Asp Asn Ala Met Leu Arg Ala His Arg Leu His Gln Leu Ala Phe Asp Thr Tyr Gln Glu Phe Glu Glu Ala Ile Pro Lys Glu Gln Lys Tyr Ser Glu Leu Gln Asn Pro Gln Thr Ser Leu Cys Phe Ser Glu Ser Ile Pro Thr Pro Ser Asn Arg Glu Glu Thr Gln Gln Lys Ser Asn Leu Glu Leu Leu Arg Ile Ser Leu Leu Leu Ile Gln Ser Trp Leu Glu Pro Val Gln Phe Leu Arg Ser Val Phe Ala Asn Ser Leu Val Tyr Gly Ala Ser Asp Ser Asn Val Tyr Asp Leu Leu Lys Asp Leu Glu Glu Gly Ile Gln Thr Leu Met Gly Arg Leu Glu Asp Gly Ser Pro Arg Thr Gly Gln Ile Phe Lys Gln Thr Tyr Ser Lys Phe Asp Thr Asn Ser His Asn Asp Asp Ala Leu Leu Lys Asn Tyr Gly Leu Leu Tyr Cys Phe Arg Lys Asp Met Asp Lys Val Glu Thr Phe Leu Arg Ile Val Gln Cys Arg Ser Val Glu Gly Ser Cys Gly Phe
* Type: Peptide
* Organism: Homo sapiens

Classification:
* Compounds with biological roles > Hormones and transmitters > Peptide hormones > Growth hormone
* Bioactive peptides > Pituitary hormones > Anterior pituitary hormone

Cross-references:
* CAS: 9002-72-6
* PubChem: 96024397
* ChEBI: 37845
* J-GLOBAL: J246.948K
